One subsystem of OptFlux repository model iAbaylyiV4, a genome-scale metabolic model of Acinetobacter baylyi ADP1: 1 reaction and 1 gene.
The model file names no subsystems; reactions are grouped by the subsystem or pathway that their identifiers have in BiGG, VMH, KEGG or MetaCyc, so a group may be only a fragment of its pathway.

1. lipoate synthase
   2 s-adenosyl-l-methionine + octanoyl-acp → 2 l-methionine + 2 ch3ado + lipoyl-acp  (cytosol)
   Genes: lipA or lipA

Subsystem: lipoate biosynthesis and incorporation III (Bacillus)